Organism: Rhodopseudomonas palustris (strain TIE-1)

Sub-pathway: CTP from UDP
Step 2 of 2: CTP synthase, gene pyrG (Rpal_3231), UniProt B3Q6M4, EC 6.3.4.2
  UTP + L-glutamine + ATP + H2O = CTP + L-glutamate + ADP + phosphate + 2 H(+) [RHEA:26426]
  L-glutamine + H2O = L-glutamate + NH4(+) [RHEA:15889]
  UTP + NH4(+) + ATP = CTP + ADP + phosphate + 2 H(+) [RHEA:16597]
  Regulation: Allosterically activated by GTP, when glutamine is the substrate; GTP has no effect on the reaction when ammonia is the substrate. The allosteric effector GTP functions by stabilizing the protein conformation that binds the tetrahedral intermediate(s) formed during glutamine hydrolysis. Inhibited by the product CTP, via allosteric rather than competitive inhibition.
  Evidence for the pathway: by sequence model

Pathway: CTP biosynthesis via de novo pathway (pyrimidine metabolism) in Rhodopseudomonas palustris (strain TIE-1).
